Reaction: O2 + 2,2'-Azino-bis(3-ethylbenzthiazoline-6-sulfonic acid) <-> 2 H2O + Oxidized 2,2'-azino-bis(3-ethylbenzthiazoline-6-sulfonic acid) (SABIO-RK) (part 3 of 4)

Escherichia coli: laccase (EC 1.10.3.2), cueO (P36649). Source: Enhancement of laccase activity through the construction and breakdown of a hydrogen bond at the type I copper center in Escherichia coli CueO and the deletion mutant Δα5-7 CueO (PMID 21142169).
  - 2,2'-Azino-bis(3-ethylbenzthiazoline-6-sulfonic acid) + O2 => H2O + Oxidized 2,2'-azino-bis(3-ethylbenzthiazoline-6-sulfonic acid); cofactor Cu2+; recombinant; pH 5.5; kcat 0.98 ± 0.021 s^-1
  - O2 + 2,2'-Azino-bis(3-ethylbenzthiazoline-6-sulfonic acid) => H2O + Oxidized 2,2'-azino-bis(3-ethylbenzthiazoline-6-sulfonic acid); cofactor Cu2+
  - O2 + 2,2'-Azino-bis(3-ethylbenzthiazoline-6-sulfonic acid) => Oxidized 2,2'-azino-bis(3-ethylbenzthiazoline-6-sulfonic acid) + H2O; cofactor Cu2+
  - 2,2'-Azino-bis(3-ethylbenzthiazoline-6-sulfonic acid) + O2 => H2O + Oxidized 2,2'-azino-bis(3-ethylbenzthiazoline-6-sulfonic acid); cofactor Cu2+
  - 2,2'-Azino-bis(3-ethylbenzthiazoline-6-sulfonic acid) + O2 => Oxidized 2,2'-azino-bis(3-ethylbenzthiazoline-6-sulfonic acid) + H2O; cofactor Cu2+
Escherichia coli: laccase (EC 1.10.3.2), cueO (P36649). Source: A new multicopper oxidase from Gram- positive bacterium Rhodococcus erythropolis with activity modulating methionine rich tail (PMID 23485678).
  - 2,2'-Azino-bis(3-ethylbenzthiazoline-6-sulfonic acid) + O2 => Oxidized 2,2'-azino-bis(3-ethylbenzthiazoline-6-sulfonic acid) + H2O; cofactor Cu2+; rate law Michaelis-Menten; recombinant; pH 5.5, 30 °C; kcat 1.787 ± 0.085 s^-1, kcat/Km(2,2'-Azino-bis(3-ethylbenzthiazoline-6-sulfonic acid)) 88.33 ± 16.67 M^-1 s^-1, Km(2,2'-Azino-bis(3-ethylbenzthiazoline-6-sulfonic acid)) 0.0202 ± 0.0028 M, concentration(2,2'-Azino-bis(3-ethylbenzthiazoline-6-sulfonic acid)) 0 to 0.1 M
  - 2,2'-Azino-bis(3-ethylbenzthiazoline-6-sulfonic acid) + O2 => H2O + Oxidized 2,2'-azino-bis(3-ethylbenzthiazoline-6-sulfonic acid); cofactor Cu2+
  - O2 + 2,2'-Azino-bis(3-ethylbenzthiazoline-6-sulfonic acid) => Oxidized 2,2'-azino-bis(3-ethylbenzthiazoline-6-sulfonic acid) + H2O; cofactor Cu2+
  - 2,2'-Azino-bis(3-ethylbenzthiazoline-6-sulfonic acid) + O2 => Oxidized 2,2'-azino-bis(3-ethylbenzthiazoline-6-sulfonic acid) + H2O; cofactor Cu2+
Galerina sp. DSM 22662: laccase (EC 1.10.3.2), P86351.
  - O2 + 2,2'-Azino-bis(3-ethylbenzthiazoline-6-sulfonic acid) => Oxidized 2,2'-azino-bis(3-ethylbenzthiazoline-6-sulfonic acid) + H2O; cofactor Cu2+; rate law Michaelis-Menten; pH 3, 25 °C; kcat/Km(2,2'-Azino-bis(3-ethylbenzthiazoline-6-sulfonic acid)) 4.229e+07 M^-1 s^-1, concentration(2,2'-Azino-bis(3-ethylbenzthiazoline-6-sulfonic acid)) 2e-05 to 0.0005 M, kcat 592 s^-1, Km(2,2'-Azino-bis(3-ethylbenzthiazoline-6-sulfonic acid)) 1.4e-05 M
Ganoderma lucidum: laccase (EC 1.10.3.2), V9PQZ7. Source: Plackett-Burman Design for rGILCC1 Laccase Activity Enhancement in Pichia pastoris: Concentrated Enzyme Kinetic Characterization (PMID 28421142).
  - O2 + 2,2'-Azino-bis(3-ethylbenzthiazoline-6-sulfonic acid) => H2O + Oxidized 2,2'-azino-bis(3-ethylbenzthiazoline-6-sulfonic acid); cofactor Cu2+; rate law Michaelis-Menten; recombinant; pH 4.5, 25 °C; Km(2,2'-Azino-bis(3-ethylbenzthiazoline-6-sulfonic acid)) 5.36e-05 ± 5.17e-07 M, concentration(2,2'-Azino-bis(3-ethylbenzthiazoline-6-sulfonic acid)) 5e-05 to 0.0005 M, Vmax 6.87e-08 ± 1.16e-08 M s^-1
Geobacillus sp. JS12: laccase (EC 1.10.3.2), A0A142CYS4. Source: Biochemical characterization of a thermostable cobalt- or copper-dependent polyphenol oxidase with dye decolorizing ability from Geobacillus sp. JS12 (PMID 30143196).
  - O2 + 2,2'-Azino-bis(3-ethylbenzthiazoline-6-sulfonic acid) => H2O + Oxidized 2,2'-azino-bis(3-ethylbenzthiazoline-6-sulfonic acid); cofactor Cu2+; rate law Michaelis-Menten; recombinant; pH 4.5, 70 °C; kcat/Km(2,2'-Azino-bis(3-ethylbenzthiazoline-6-sulfonic acid)) 7.608e+04 ± 4.01e+04 M^-1 s^-1, Km(2,2'-Azino-bis(3-ethylbenzthiazoline-6-sulfonic acid)) 0.00111 ± 0.0005 M, concentration(Cu2+) 0.001 M, concentration(2,2'-Azino-bis(3-ethylbenzthiazoline-6-sulfonic acid)) 5e-06 to 0.0015 M, kcat 84.28 ± 19.91 s^-1
  - O2 + 2,2'-Azino-bis(3-ethylbenzthiazoline-6-sulfonic acid) => H2O + Oxidized 2,2'-azino-bis(3-ethylbenzthiazoline-6-sulfonic acid); cofactor Co2+; rate law Michaelis-Menten; recombinant; pH 4.5, 70 °C; kcat/Km(2,2'-Azino-bis(3-ethylbenzthiazoline-6-sulfonic acid)) 5.182e+06 ± 1.463e+06 M^-1 s^-1, concentration(Co2+) 0.001 M, concentration(2,2'-Azino-bis(3-ethylbenzthiazoline-6-sulfonic acid)) 5e-06 to 0.0015 M, Km(2,2'-Azino-bis(3-ethylbenzthiazoline-6-sulfonic acid)) 4e-05 ± 9.6e-06 M, kcat 206.6 ± 13.99 s^-1
Geobacillus sp. JS12: laccase (EC 1.10.3.2), A0A142CZ78. Source: Refolding, characterization, and dye decolorization ability of a highly thermostable laccase from Geobacillus sp. JS12 (PMID 32315700).
  - 2,2'-Azino-bis(3-ethylbenzthiazoline-6-sulfonic acid) + O2 => H2O + Oxidized 2,2'-azino-bis(3-ethylbenzthiazoline-6-sulfonic acid); cofactor Cu2+; rate law Michaelis-Menten; recombinant; pH 3, 70 °C; Km(2,2'-Azino-bis(3-ethylbenzthiazoline-6-sulfonic acid)) 0.00399 ± 0.00107 M, kcat/Km(2,2'-Azino-bis(3-ethylbenzthiazoline-6-sulfonic acid)) 76 M^-1 s^-1, concentration(Cu2+) 0.0001 M, kcat 0.3 ± 0.03 s^-1
Geobacillus sp. WSUCF1: laccase (EC 1.10.3.2), S7U0W6. Source: Enhanced hydrolysis of lignocellulosic biomass with doping of a highly thermostable recombinant laccase (PMID 31260768).
  - O2 + 2,2'-Azino-bis(3-ethylbenzthiazoline-6-sulfonic acid) => Oxidized 2,2'-azino-bis(3-ethylbenzthiazoline-6-sulfonic acid) + H2O; rate law Michaelis-Menten; recombinant; pH 6, 50 °C; kcat/Km(2,2'-Azino-bis(3-ethylbenzthiazoline-6-sulfonic acid)) 7.103e+06 M^-1 s^-1, kcat 1037 s^-1, Vmax 2.533e-05 mol s^-1 g^-1, concentration(2,2'-Azino-bis(3-ethylbenzthiazoline-6-sulfonic acid)) 0 to 0.001 M, Km(2,2'-Azino-bis(3-ethylbenzthiazoline-6-sulfonic acid)) 0.000146 M
Halobacterium volcanii: laccase (EC 1.10.3.2), lccA (D4GPK6). Source: LccA, an archaeal laccase secreted as a highly stable glycoprotein into the extracellular medium by Haloferax volcanii (PMID 19966030).
  - O2 + 2,2'-Azino-bis(3-ethylbenzthiazoline-6-sulfonic acid) => H2O + Oxidized 2,2'-azino-bis(3-ethylbenzthiazoline-6-sulfonic acid); cofactor Cu2+; rate law Michaelis-Menten; recombinant; pH 6, 45 °C; kcat 10 s^-1, Km(2,2'-Azino-bis(3-ethylbenzthiazoline-6-sulfonic acid)) 0.0007 M, concentration(unknown compound) 0.00061 mg/ml, kcat/Km(2,2'-Azino-bis(3-ethylbenzthiazoline-6-sulfonic acid)) 1.4e+04 M^-1 s^-1, concentration(2,2'-Azino-bis(3-ethylbenzthiazoline-6-sulfonic acid)) 0.05 to 1.25 M
  - O2 + 2,2'-Azino-bis(3-ethylbenzthiazoline-6-sulfonic acid) => H2O + Oxidized 2,2'-azino-bis(3-ethylbenzthiazoline-6-sulfonic acid); cofactor Cu2+; rate law Michaelis-Menten; recombinant; pH 6, 45 °C; concentration(2,2'-Azino-bis(3-ethylbenzthiazoline-6-sulfonic acid)) 0.05 to 1.25 M, kcat 9.9 s^-1, Km(2,2'-Azino-bis(3-ethylbenzthiazoline-6-sulfonic acid)) 0.000671 M, concentration(unknown compound) 0.00061 mg/ml, kcat/Km(2,2'-Azino-bis(3-ethylbenzthiazoline-6-sulfonic acid)) 1.5e+04 M^-1 s^-1
Klebsiella pneumoniae: laccase (EC 1.10.3.2).
  - O2 + 2,2'-Azino-bis(3-ethylbenzthiazoline-6-sulfonic acid) => H2O + Oxidized 2,2'-azino-bis(3-ethylbenzthiazoline-6-sulfonic acid); cofactor Cu2+; rate law Michaelis-Menten; recombinant; pH 4, 35 °C; concentration(Cu2+) 0.005 M, kcat/Km(2,2'-Azino-bis(3-ethylbenzthiazoline-6-sulfonic acid)) 190 ± 10 M^-1 s^-1, concentration(2,2'-Azino-bis(3-ethylbenzthiazoline-6-sulfonic acid)) 0.001 to 0.01 M, kcat 1.02 ± 0.04 s^-1, Km(2,2'-Azino-bis(3-ethylbenzthiazoline-6-sulfonic acid)) 0.00533 ± 0.00022 M
Klebsiella sp. 601: laccase (EC 1.10.3.2), B0FMT2. Source: Gene cloning, protein purification, and enzymatic properties of multicopper oxidase, from Klebsiella sp. 601 (PMID 18772935).
  - O2 + 2,2'-Azino-bis(3-ethylbenzthiazoline-6-sulfonic acid) => Oxidized 2,2'-azino-bis(3-ethylbenzthiazoline-6-sulfonic acid) + H2O; cofactor Cu2+; rate law Michaelis-Menten; recombinant; pH 3, 37 °C; kcat 6640 s^-1, concentration(Cu2+) 0.0002 M, kcat/Km(2,2'-Azino-bis(3-ethylbenzthiazoline-6-sulfonic acid)) 1.18e+06 M^-1 s^-1, Km(2,2'-Azino-bis(3-ethylbenzthiazoline-6-sulfonic acid)) 0.00563 M
Klebsiella sp. 601: laccase (EC 1.10.3.2), B0FMT2. Source: Engineering Klebsiella sp. 601 multicopper oxidase enhances the catalytic efficiency towards phenolic substrates (PMID 21624144).
  - O2 + 2,2'-Azino-bis(3-ethylbenzthiazoline-6-sulfonic acid) => H2O + Oxidized 2,2'-azino-bis(3-ethylbenzthiazoline-6-sulfonic acid); cofactor Cu2+; rate law Michaelis-Menten; recombinant; pH 3, 37 °C; concentration(2,2'-Azino-bis(3-ethylbenzthiazoline-6-sulfonic acid)) 5e-05 to 0.001 M, kcat 6.841e+04 ± 342 s^-1, concentration(Cu2+) 0.0002 M, Km(2,2'-Azino-bis(3-ethylbenzthiazoline-6-sulfonic acid)) 0.000539 ± 5e-06 M, kcat/Km(2,2'-Azino-bis(3-ethylbenzthiazoline-6-sulfonic acid)) 1.269e+08 M^-1 s^-1
  - O2 + 2,2'-Azino-bis(3-ethylbenzthiazoline-6-sulfonic acid) => H2O + Oxidized 2,2'-azino-bis(3-ethylbenzthiazoline-6-sulfonic acid); cofactor Cu2+
  - 2,2'-Azino-bis(3-ethylbenzthiazoline-6-sulfonic acid) + O2 => Oxidized 2,2'-azino-bis(3-ethylbenzthiazoline-6-sulfonic acid) + H2O; cofactor Cu2+
Kocuria sp.: laccase (EC 1.10.3.2).
  - O2 + 2,2'-Azino-bis(3-ethylbenzthiazoline-6-sulfonic acid) => Oxidized 2,2'-azino-bis(3-ethylbenzthiazoline-6-sulfonic acid) + H2O; rate law Michaelis-Menten; pH 6.5, 30 °C; Km(2,2'-Azino-bis(3-ethylbenzthiazoline-6-sulfonic acid)) 0.03945 ± 0.00547 M, kcat 124.5 s^-1, Vmax 6.79e-06 ± 5.128e-07 mol/s, concentration(2,2'-Azino-bis(3-ethylbenzthiazoline-6-sulfonic acid)) 0 to 0.05 M, kcat/Km(2,2'-Azino-bis(3-ethylbenzthiazoline-6-sulfonic acid)) 3160 M^-1 s^-1
Lactobacillus plantarum: laccase (EC 1.10.3.2). Source: Cloning and characterization of a new laccase from Lactobacillus plantarum J16 CECT 8944 catalyzing biogenic amines degradation (PMID 26590586).
  - O2 + 2,2'-Azino-bis(3-ethylbenzthiazoline-6-sulfonic acid) => H2O + Oxidized 2,2'-azino-bis(3-ethylbenzthiazoline-6-sulfonic acid); rate law Michaelis-Menten; recombinant; pH 7.4, 37 °C; Vmax 9e-06 mol s^-1 g^-1, Km(2,2'-Azino-bis(3-ethylbenzthiazoline-6-sulfonic acid)) 0.00021 M, concentration(2,2'-Azino-bis(3-ethylbenzthiazoline-6-sulfonic acid)) 0.0001 to 0.05 M
Lepista nuda: laccase (EC 1.10.3.2). Source: Purification and Characterization of a White Laccase with Pronounced Dye Decolorizing Ability and HIV-1 Reverse Transcriptase Inhibitory Activity from Lepista nuda (PMID 27023513).
  - O2 + 2,2'-Azino-bis(3-ethylbenzthiazoline-6-sulfonic acid) => Oxidized 2,2'-azino-bis(3-ethylbenzthiazoline-6-sulfonic acid) + H2O; tissue fruit body; rate law Michaelis-Menten; pH 4.6, 25 °C; Vmax 3.25e-06 M s^-1, concentration(2,2'-Azino-bis(3-ethylbenzthiazoline-6-sulfonic acid)) 6.25e-05 to 0.002 M, Km(2,2'-Azino-bis(3-ethylbenzthiazoline-6-sulfonic acid)) 0.00019 M
  - 2,2'-Azino-bis(3-ethylbenzthiazoline-6-sulfonic acid) + O2 => Oxidized 2,2'-azino-bis(3-ethylbenzthiazoline-6-sulfonic acid) + H2O; tissue fruit body; inhibited by NaCl
Lysobacter sp. T-15: laccase (EC 1.10.3.2). Source: A novel laccase with urate oxidation activity from Lysobacter sp. T-15 (PMID 20675295).
  - O2 + 2,2'-Azino-bis(3-ethylbenzthiazoline-6-sulfonic acid) => H2O + Oxidized 2,2'-azino-bis(3-ethylbenzthiazoline-6-sulfonic acid); cofactor Cu2+; rate law Michaelis-Menten; recombinant; pH 4.6, 37 °C; Vmax 0.02083 mol s^-1 g^-1, concentration(2,2'-Azino-bis(3-ethylbenzthiazoline-6-sulfonic acid)) 0.0002 to 0.005 M, Vmax/Km(2,2'-Azino-bis(3-ethylbenzthiazoline-6-sulfonic acid)) 7.433 l g^-1 s^-1, kcat 1300 s^-1, Km(2,2'-Azino-bis(3-ethylbenzthiazoline-6-sulfonic acid)) 0.0028 M
Marinomonas mediterranea: catechol oxidase (EC 1.10.3.1), ppoA (Q9KJB8). Source: Alkali and halide-resistant catalysis by the multipotent oxidase from Marinomonas mediterranea (PMID 15831249).
  - 2,2'-Azino-bis(3-ethylbenzthiazoline-6-sulfonic acid) + O2 => H2O + Oxidized 2,2'-azino-bis(3-ethylbenzthiazoline-6-sulfonic acid); rate law Michaelis-Menten; kcat/Km(2,2'-Azino-bis(3-ethylbenzthiazoline-6-sulfonic acid)) 5930 M^-1 s^-1, kcat 28.73 s^-1, Km(2,2'-Azino-bis(3-ethylbenzthiazoline-6-sulfonic acid)) 0.0048 M
Marinomonas mediterranea: laccase (EC 1.10.3.2), ppoA (Q9KJB8). Source: Comparison of different microbial laccases as tools for industrial uses (PMID 26844639).
  - O2 + 2,2'-Azino-bis(3-ethylbenzthiazoline-6-sulfonic acid) => H2O + Oxidized 2,2'-azino-bis(3-ethylbenzthiazoline-6-sulfonic acid); rate law Michaelis-Menten; pH 5, 25 °C; Km(2,2'-Azino-bis(3-ethylbenzthiazoline-6-sulfonic acid)) 0.00184 ± 0.00023 M, Vmax/Km(2,2'-Azino-bis(3-ethylbenzthiazoline-6-sulfonic acid)) 0.03 ± 0.01 l g^-1 s^-1, concentration(2,2'-Azino-bis(3-ethylbenzthiazoline-6-sulfonic acid)) 2e-06 to 0.001 M, Vmax 5.667e-05 ± 1.667e-05 mol s^-1 g^-1
Marinomonas mediterranea: laccase (EC 1.10.3.2), ppoA (Q9KJB8). Source: Different recombinant forms of polyphenol oxidase A, a laccase from Marinomonas mediterranea (PMID 27050199).
  - O2 + 2,2'-Azino-bis(3-ethylbenzthiazoline-6-sulfonic acid) => H2O + Oxidized 2,2'-azino-bis(3-ethylbenzthiazoline-6-sulfonic acid); rate law Michaelis-Menten; recombinant; pH 5, 25 °C; kcat 2 ± 0.1 s^-1, Km(2,2'-Azino-bis(3-ethylbenzthiazoline-6-sulfonic acid)) 0.001163 ± 0.000187 M, Vmax 2.567e-05 ± 1.333e-06 mol s^-1 g^-1, kcat/Km(2,2'-Azino-bis(3-ethylbenzthiazoline-6-sulfonic acid)) 1700 ± 300 M^-1 s^-1, concentration(2,2'-Azino-bis(3-ethylbenzthiazoline-6-sulfonic acid)) 2e-06 to 0.001 M
  - 2,2'-Azino-bis(3-ethylbenzthiazoline-6-sulfonic acid) + O2 => Oxidized 2,2'-azino-bis(3-ethylbenzthiazoline-6-sulfonic acid) + H2O; rate law Michaelis-Menten; pH 5, 25 °C; kcat 4.5 ± 1.3 s^-1, kcat/Km(2,2'-Azino-bis(3-ethylbenzthiazoline-6-sulfonic acid)) 2400 ± 1000 M^-1 s^-1, concentration(2,2'-Azino-bis(3-ethylbenzthiazoline-6-sulfonic acid)) 2e-06 to 0.001 M, Km(2,2'-Azino-bis(3-ethylbenzthiazoline-6-sulfonic acid)) 0.00184 ± 0.00023 M
  - O2 + 2,2'-Azino-bis(3-ethylbenzthiazoline-6-sulfonic acid) => H2O + Oxidized 2,2'-azino-bis(3-ethylbenzthiazoline-6-sulfonic acid); rate law Michaelis-Menten; recombinant; pH 5, 25 °C; kcat/Km(2,2'-Azino-bis(3-ethylbenzthiazoline-6-sulfonic acid)) 2000 ± 400 M^-1 s^-1, concentration(2,2'-Azino-bis(3-ethylbenzthiazoline-6-sulfonic acid)) 2e-06 to 0.001 M, kcat 2.5 ± 0.3 s^-1, Km(2,2'-Azino-bis(3-ethylbenzthiazoline-6-sulfonic acid)) 0.001263 ± 0.00012 M
Meiothermus ruber: laccase (EC 1.10.3.2), Mrub_0304 (D3PLX1).
  - O2 + 2,2'-Azino-bis(3-ethylbenzthiazoline-6-sulfonic acid) => Oxidized 2,2'-azino-bis(3-ethylbenzthiazoline-6-sulfonic acid) + H2O; cofactor Cu2+; rate law Michaelis-Menten; recombinant; pH 5, 40 °C; kcat 5.417 s^-1, kcat/Km(2,2'-Azino-bis(3-ethylbenzthiazoline-6-sulfonic acid)) 1.9e+05 M^-1 s^-1, Km(2,2'-Azino-bis(3-ethylbenzthiazoline-6-sulfonic acid)) 2.73e-05 M
Myrothecium verrucaria: laccase (EC 1.10.3.2). Source: Process optimization, purification and characterization of alkaline stable white laccase from Myrothecium verrucaria ITCC-8447 and its application in delignification of agroresidues (PMID 30562519).
  - O2 + 2,2'-Azino-bis(3-ethylbenzthiazoline-6-sulfonic acid) => H2O + Oxidized 2,2'-azino-bis(3-ethylbenzthiazoline-6-sulfonic acid); cofactor Cu2+; rate law Michaelis-Menten; pH 5, 30 °C; concentration(2,2'-Azino-bis(3-ethylbenzthiazoline-6-sulfonic acid)) 0.001 to 0.01 M, Km(2,2'-Azino-bis(3-ethylbenzthiazoline-6-sulfonic acid)) 0.0025 M, Vmax 3.03e-05 M s^-1
Ochrobactrum sp.: laccase (EC 1.10.3.2), Oant_3828 (A6X5N0). Source: Structural and functional characterisation of multi-copper oxidase CueO from lignin-degrading bacterium Ochrobactrum sp. reveal its activity towards lignin model compounds and lignosulfonate (PMID 29575798).
  - O2 + 2,2'-Azino-bis(3-ethylbenzthiazoline-6-sulfonic acid) => H2O + Oxidized 2,2'-azino-bis(3-ethylbenzthiazoline-6-sulfonic acid); cofactor Cu2+; recombinant; pH 4; concentration(Cu2+) 0.0005 M, Vmax 1.667e-05 mol s^-1 g^-1, kcat 0.93 s^-1, Km(2,2'-Azino-bis(3-ethylbenzthiazoline-6-sulfonic acid)) 0.001463 M, kcat/Km(2,2'-Azino-bis(3-ethylbenzthiazoline-6-sulfonic acid)) 635.8 M^-1 s^-1, concentration(unknown compound) 0.05 mg/ml
Ochrobactrum sp. 531: laccase (EC 1.10.3.2), E2GIP7.
  - O2 + 2,2'-Azino-bis(3-ethylbenzthiazoline-6-sulfonic acid) => Oxidized 2,2'-azino-bis(3-ethylbenzthiazoline-6-sulfonic acid) + H2O; cofactor Cu2+; rate law Michaelis-Menten; recombinant; pH 3.6, 37 °C; concentration(Cu2+) 0.0002 M, concentration(2,2'-Azino-bis(3-ethylbenzthiazoline-6-sulfonic acid)) 3e-05 to 0.00015 M, Km(2,2'-Azino-bis(3-ethylbenzthiazoline-6-sulfonic acid)) 7.2e-05 ± 2e-06 M, kcat/Km(2,2'-Azino-bis(3-ethylbenzthiazoline-6-sulfonic acid)) 4.097e+04 M^-1 s^-1, kcat 2.95 ± 0.23 s^-1
Paenibacillus glucanolyticus: laccase (EC 1.10.3.2), A0A165SC98. Source: Purification and characterization of a recombinant laccase-like multi-copper oxidase from Paenibacillus glucanolyticus SLM1 (PMID 27451019).
  - 2,2'-Azino-bis(3-ethylbenzthiazoline-6-sulfonic acid) + O2 => Oxidized 2,2'-azino-bis(3-ethylbenzthiazoline-6-sulfonic acid) + H2O; cofactor Cu2+; rate law Michaelis-Menten; recombinant; pH 7, 25 °C; Vmax 0.01394 ± 0.0006517 mol s^-1 g^-1, concentration(2,2'-Azino-bis(3-ethylbenzthiazoline-6-sulfonic acid)) 2e-06 to 0.005 M, kcat/Km(2,2'-Azino-bis(3-ethylbenzthiazoline-6-sulfonic acid)) 3.61e+07 M^-1 s^-1, kcat 1400 s^-1, Vmax/Km(2,2'-Azino-bis(3-ethylbenzthiazoline-6-sulfonic acid)) 360 ± 58.33 l g^-1 s^-1, Km(2,2'-Azino-bis(3-ethylbenzthiazoline-6-sulfonic acid)) 3.88e-05 ± 1.11e-05 M
Pleurotus nebrodensis: laccase (EC 1.10.3.2). Source: Biochemical Characteristics of Three Laccase Isoforms from the Basidiomycete Pleurotus nebrodensis (PMID 26861278).
  - O2 + 2,2'-Azino-bis(3-ethylbenzthiazoline-6-sulfonic acid) => Oxidized 2,2'-azino-bis(3-ethylbenzthiazoline-6-sulfonic acid) + H2O; tissue fruit body; rate law Michaelis-Menten; pH 3, 30 °C; concentration(2,2'-Azino-bis(3-ethylbenzthiazoline-6-sulfonic acid)) 0.000125 to 0.005 M, kcat/Km(2,2'-Azino-bis(3-ethylbenzthiazoline-6-sulfonic acid)) 99.83 M^-1 s^-1, Km(2,2'-Azino-bis(3-ethylbenzthiazoline-6-sulfonic acid)) 0.00016 M, kcat 0.01597 s^-1
  - O2 + 2,2'-Azino-bis(3-ethylbenzthiazoline-6-sulfonic acid) => Oxidized 2,2'-azino-bis(3-ethylbenzthiazoline-6-sulfonic acid) + H2O; tissue fruit body; rate law Michaelis-Menten; pH 3, 30 °C; Km(2,2'-Azino-bis(3-ethylbenzthiazoline-6-sulfonic acid)) 0.00055 M, concentration(2,2'-Azino-bis(3-ethylbenzthiazoline-6-sulfonic acid)) 0.000125 to 0.005 M, kcat 0.0275 s^-1, kcat/Km(2,2'-Azino-bis(3-ethylbenzthiazoline-6-sulfonic acid)) 50 M^-1 s^-1
  - 2,2'-Azino-bis(3-ethylbenzthiazoline-6-sulfonic acid) + O2 => Oxidized 2,2'-azino-bis(3-ethylbenzthiazoline-6-sulfonic acid) + H2O; tissue fruit body; rate law Michaelis-Menten; pH 3, 30 °C; kcat/Km(2,2'-Azino-bis(3-ethylbenzthiazoline-6-sulfonic acid)) 42.33 M^-1 s^-1, Km(2,2'-Azino-bis(3-ethylbenzthiazoline-6-sulfonic acid)) 0.000104 M, kcat 0.0044 s^-1, concentration(2,2'-Azino-bis(3-ethylbenzthiazoline-6-sulfonic acid)) 0.000125 to 0.005 M
Pleurotus ostreatus: laccase (EC 1.10.3.2). Source: Comparison of different microbial laccases as tools for industrial uses (PMID 26844639).
  - O2 + 2,2'-Azino-bis(3-ethylbenzthiazoline-6-sulfonic acid) => H2O + Oxidized 2,2'-azino-bis(3-ethylbenzthiazoline-6-sulfonic acid); rate law Michaelis-Menten; pH 5, 25 °C; concentration(2,2'-Azino-bis(3-ethylbenzthiazoline-6-sulfonic acid)) 2e-06 to 0.001 M, Vmax 0.0001317 ± 3.333e-06 mol s^-1 g^-1, Vmax/Km(2,2'-Azino-bis(3-ethylbenzthiazoline-6-sulfonic acid)) 4.667 ± 0.5 l g^-1 s^-1, Km(2,2'-Azino-bis(3-ethylbenzthiazoline-6-sulfonic acid)) 2.8e-05 ± 2e-06 M
Pleurotus ostreatus: laccase (EC 1.10.3.2). Source: A novel white laccase from Pleurotus ostreatus (PMID 9395457).
  - 2,2'-Azino-bis(3-ethylbenzthiazoline-6-sulfonic acid) + O2 => Oxidized 2,2'-azino-bis(3-ethylbenzthiazoline-6-sulfonic acid) + H2O; cofactor Cu2+; pH 3, 25 °C; concentration(2,2'-Azino-bis(3-ethylbenzthiazoline-6-sulfonic acid)) 0 to 0.002 M, Km(2,2'-Azino-bis(3-ethylbenzthiazoline-6-sulfonic acid)) 0.00012 ± 2e-05 M
  - 2,2'-Azino-bis(3-ethylbenzthiazoline-6-sulfonic acid) + O2 => Oxidized 2,2'-azino-bis(3-ethylbenzthiazoline-6-sulfonic acid) + H2O; inhibited by Hydroxylamine; cofactor Cu2+
  - 2,2'-Azino-bis(3-ethylbenzthiazoline-6-sulfonic acid) + O2 => H2O + Oxidized 2,2'-azino-bis(3-ethylbenzthiazoline-6-sulfonic acid); inhibited by Kojic acid; cofactor Cu2+
Pleurotus ostreatus: laccase (EC 1.10.3.2), poxA1b (O60199). Source: A novel white laccase from Pleurotus ostreatus (PMID 9395457).
  - O2 + 2,2'-Azino-bis(3-ethylbenzthiazoline-6-sulfonic acid) => Oxidized 2,2'-azino-bis(3-ethylbenzthiazoline-6-sulfonic acid) + H2O; cofactor Zn2+, Cu2+, Iron; pH 3, 25 °C; kcat/Km(2,2'-Azino-bis(3-ethylbenzthiazoline-6-sulfonic acid)) 6.5e+07 M^-1 s^-1, kcat 5833 ± 500 s^-1, Km(2,2'-Azino-bis(3-ethylbenzthiazoline-6-sulfonic acid)) 9e-05 ± 8e-06 M, concentration(2,2'-Azino-bis(3-ethylbenzthiazoline-6-sulfonic acid)) 0 to 0.002 M
  - O2 + 2,2'-Azino-bis(3-ethylbenzthiazoline-6-sulfonic acid) => Oxidized 2,2'-azino-bis(3-ethylbenzthiazoline-6-sulfonic acid) + H2O; inhibited by Hydroxylamine; cofactor Iron, Cu2+, Zn2+
  - O2 + 2,2'-Azino-bis(3-ethylbenzthiazoline-6-sulfonic acid) => H2O + Oxidized 2,2'-azino-bis(3-ethylbenzthiazoline-6-sulfonic acid); inhibited by Kojic acid; cofactor Zn2+, Cu2+, Iron
Pleurotus ostreatus: laccase (EC 1.10.3.2), POX2 (Q12739). Source: A novel white laccase from Pleurotus ostreatus (PMID 9395457).
  - O2 + 2,2'-Azino-bis(3-ethylbenzthiazoline-6-sulfonic acid) => H2O + Oxidized 2,2'-azino-bis(3-ethylbenzthiazoline-6-sulfonic acid); cofactor Cu2+; pH 3, 25 °C; Km(2,2'-Azino-bis(3-ethylbenzthiazoline-6-sulfonic acid)) 0.00028 ± 4e-05 M, kcat/Km(2,2'-Azino-bis(3-ethylbenzthiazoline-6-sulfonic acid)) 9.5e+05 M^-1 s^-1, kcat 266.7 ± 33.33 s^-1, concentration(2,2'-Azino-bis(3-ethylbenzthiazoline-6-sulfonic acid)) 0 to 0.002 M
  - 2,2'-Azino-bis(3-ethylbenzthiazoline-6-sulfonic acid) + O2 => Oxidized 2,2'-azino-bis(3-ethylbenzthiazoline-6-sulfonic acid) + H2O; inhibited by Hydroxylamine; cofactor Cu2+
  - O2 + 2,2'-Azino-bis(3-ethylbenzthiazoline-6-sulfonic acid) => Oxidized 2,2'-azino-bis(3-ethylbenzthiazoline-6-sulfonic acid) + H2O; inhibited by Kojic acid; cofactor Cu2+
Pseudomonas fluorescens: laccase (EC 1.10.3.2), copA (Q4KCN4). Source: Characterization of multicopper oxidase CopA from Pseudomonas putida KT2440 and Pseudomonas fluorescens Pf-5: Involvement in bacterial lignin oxidation (PMID 30347180).
  - 2,2'-Azino-bis(3-ethylbenzthiazoline-6-sulfonic acid) + O2 => H2O + Oxidized 2,2'-azino-bis(3-ethylbenzthiazoline-6-sulfonic acid); cofactor Cu2+; recombinant; pH 4, 20 °C; Vmax 3.667e-05 mol s^-1 g^-1, kcat 2.2 s^-1, kcat/Km(2,2'-Azino-bis(3-ethylbenzthiazoline-6-sulfonic acid)) 1.03e+04 ± 160 M^-1 s^-1, Km(2,2'-Azino-bis(3-ethylbenzthiazoline-6-sulfonic acid)) 0.000214 M, concentration(Cu2+) 0.0005 M, concentration(unknown compound) 0.05 mg/ml
Pseudomonas putida: laccase (EC 1.10.3.2), copA-II (Q88C03). Source: Characterization of multicopper oxidase CopA from Pseudomonas putida KT2440 and Pseudomonas fluorescens Pf-5: Involvement in bacterial lignin oxidation (PMID 30347180).
  - O2 + 2,2'-Azino-bis(3-ethylbenzthiazoline-6-sulfonic acid) => H2O + Oxidized 2,2'-azino-bis(3-ethylbenzthiazoline-6-sulfonic acid); cofactor Cu2+; recombinant; pH 4, 20 °C; Km(2,2'-Azino-bis(3-ethylbenzthiazoline-6-sulfonic acid)) 0.000488 M, concentration(unknown compound) 0.05 mg/ml, concentration(Cu2+) 0.0005 M, kcat 2.4 s^-1, Vmax 3.333e-05 mol s^-1 g^-1, kcat/Km(2,2'-Azino-bis(3-ethylbenzthiazoline-6-sulfonic acid)) 4900 ± 90 M^-1 s^-1
Pseudomonas sp.: laccase (EC 1.10.3.2), A0A0K1P839. Source: Gene cloning, identification, and characterization of the multicopper oxidase CumA from Pseudomonas sp. 593 (PMID 27098101).
  - O2 + 2,2'-Azino-bis(3-ethylbenzthiazoline-6-sulfonic acid) => Oxidized 2,2'-azino-bis(3-ethylbenzthiazoline-6-sulfonic acid) + H2O; cofactor Cu2+; rate law Michaelis-Menten; recombinant; pH 5, 60 °C; Km(2,2'-Azino-bis(3-ethylbenzthiazoline-6-sulfonic acid)) 0.000101 ± 4e-06 M, kcat 0.393 ± 0.009 s^-1, concentration(2,2'-Azino-bis(3-ethylbenzthiazoline-6-sulfonic acid)) 3e-05 to 0.00015 M, kcat/Km(2,2'-Azino-bis(3-ethylbenzthiazoline-6-sulfonic acid)) 3891 M^-1 s^-1, concentration(Cu2+) 0.002 M
Pyrobaculum aerophilum: laccase (EC 1.10.3.2), PAE1888 (Q8ZWA8). Source: Site-Directed Mutagenesis of Multicopper Oxidase from Hyperthermophilic Archaea for High-Voltage Biofuel Cells (PMID 33025566).
  - 2,2'-Azino-bis(3-ethylbenzthiazoline-6-sulfonic acid) + O2 => Oxidized 2,2'-azino-bis(3-ethylbenzthiazoline-6-sulfonic acid) + H2O; rate law Michaelis-Menten; recombinant; pH 3, 50 °C; concentration(2,2'-Azino-bis(3-ethylbenzthiazoline-6-sulfonic acid)) 1e-05 to 0.00128 M, Km(2,2'-Azino-bis(3-ethylbenzthiazoline-6-sulfonic acid)) 0.000102 ± 5.3e-06 M, kcat 1.82 ± 0.08 s^-1, concentration(unknown compound) 0.002 mg/ml
  - O2 + 2,2'-Azino-bis(3-ethylbenzthiazoline-6-sulfonic acid) => H2O + Oxidized 2,2'-azino-bis(3-ethylbenzthiazoline-6-sulfonic acid)
  - 2,2'-Azino-bis(3-ethylbenzthiazoline-6-sulfonic acid) + O2 => H2O + Oxidized 2,2'-azino-bis(3-ethylbenzthiazoline-6-sulfonic acid)
Rheinheimera sp.: laccase (EC 1.10.3.2), A0A3G8G7Z6. Source: Functional substitution of domain 3 (T1 copper center) of a novel laccase with Cu ions (PMID 30465829).
  - 2,2'-Azino-bis(3-ethylbenzthiazoline-6-sulfonic acid) + O2 => Oxidized 2,2'-azino-bis(3-ethylbenzthiazoline-6-sulfonic acid) + H2O; cofactor Cu2+; rate law Michaelis-Menten; recombinant; pH 6, 55 °C; Km(2,2'-Azino-bis(3-ethylbenzthiazoline-6-sulfonic acid)) 3.77e-05 ± 1.7e-06 M, kcat/Km(2,2'-Azino-bis(3-ethylbenzthiazoline-6-sulfonic acid)) 2.5e+05 M^-1 s^-1, kcat 9.58 ± 0.2 s^-1, Vmax 0.0001378 ± 5e-06 M s^-1 g^-1
  - 2,2'-Azino-bis(3-ethylbenzthiazoline-6-sulfonic acid) + O2 => H2O + Oxidized 2,2'-azino-bis(3-ethylbenzthiazoline-6-sulfonic acid); cofactor Cu2+
Rhizobium meliloti: laccase (EC 1.10.3.2), A0A0D4CYE3. Source: Purification and characterization of laccase from Sinorhizobium meliloti and analysis of the lacc gene (PMID 27392777).
  - 2,2'-Azino-bis(3-ethylbenzthiazoline-6-sulfonic acid) + O2 => Oxidized 2,2'-azino-bis(3-ethylbenzthiazoline-6-sulfonic acid) + H2O; pH 5.5, 30 °C; kcat 3.46 ± 0.17 s^-1, Km(2,2'-Azino-bis(3-ethylbenzthiazoline-6-sulfonic acid)) 8.8e-05 ± 4e-06 M, concentration(2,2'-Azino-bis(3-ethylbenzthiazoline-6-sulfonic acid)) 5e-09 to 5e-06 M
Rhodococcus erythropolis: laccase (EC 1.10.3.2), L7P6C5. Source: A new multicopper oxidase from Gram- positive bacterium Rhodococcus erythropolis with activity modulating methionine rich tail (PMID 23485678).
  - 2,2'-Azino-bis(3-ethylbenzthiazoline-6-sulfonic acid) + O2 => H2O + Oxidized 2,2'-azino-bis(3-ethylbenzthiazoline-6-sulfonic acid); cofactor Cu2+; rate law Michaelis-Menten; recombinant; pH 5.5, 30 °C; kcat/Km(2,2'-Azino-bis(3-ethylbenzthiazoline-6-sulfonic acid)) 101.7 ± 15 M^-1 s^-1, concentration(2,2'-Azino-bis(3-ethylbenzthiazoline-6-sulfonic acid)) 0 to 0.1 M, kcat 22.15 ± 1.363 s^-1, Km(2,2'-Azino-bis(3-ethylbenzthiazoline-6-sulfonic acid)) 0.2187 ± 0.0181 M
  - O2 + 2,2'-Azino-bis(3-ethylbenzthiazoline-6-sulfonic acid) => Oxidized 2,2'-azino-bis(3-ethylbenzthiazoline-6-sulfonic acid) + H2O; cofactor Cu2+
Shewanella putrefaciens: laccase (EC 1.10.3.2). Source: Preparation and characterization of stable cross-linked enzyme aggregates of novel laccase enzyme from Shewanella putrefaciens and using malachite green decolorization (PMID 23992799).
  - O2 + 2,2'-Azino-bis(3-ethylbenzthiazoline-6-sulfonic acid) => Oxidized 2,2'-azino-bis(3-ethylbenzthiazoline-6-sulfonic acid) + H2O; cofactor Cu2+; rate law Michaelis-Menten; recombinant; pH 4.5, 45 °C; Km(2,2'-Azino-bis(3-ethylbenzthiazoline-6-sulfonic acid)) 0.00075 M, concentration(2,2'-Azino-bis(3-ethylbenzthiazoline-6-sulfonic acid)) 0.0001 to 0.0005 M, kcat/Km(2,2'-Azino-bis(3-ethylbenzthiazoline-6-sulfonic acid)) 1.233e+05 M^-1 s^-1, kcat 92.45 s^-1
  - O2 + 2,2'-Azino-bis(3-ethylbenzthiazoline-6-sulfonic acid) => H2O + Oxidized 2,2'-azino-bis(3-ethylbenzthiazoline-6-sulfonic acid); cofactor Cu2+; rate law Michaelis-Menten; recombinant; pH 4.5, 45 °C; kcat/Km(2,2'-Azino-bis(3-ethylbenzthiazoline-6-sulfonic acid)) 2.009e+05 M^-1 s^-1, kcat 110.5 s^-1, concentration(2,2'-Azino-bis(3-ethylbenzthiazoline-6-sulfonic acid)) 0.0001 to 0.0005 M, Km(2,2'-Azino-bis(3-ethylbenzthiazoline-6-sulfonic acid)) 0.00055 M
Shigella dysenteriae: laccase (EC 1.10.3.2).
  - 2,2'-Azino-bis(3-ethylbenzthiazoline-6-sulfonic acid) + O2 => Oxidized 2,2'-azino-bis(3-ethylbenzthiazoline-6-sulfonic acid) + H2O; cofactor Cu2+; rate law Michaelis-Menten; recombinant; pH 3, 25 °C; Km(2,2'-Azino-bis(3-ethylbenzthiazoline-6-sulfonic acid)) 8.6e-05 ± 3e-06 M, kcat/Km(2,2'-Azino-bis(3-ethylbenzthiazoline-6-sulfonic acid)) 2.21e+05 M^-1 s^-1, concentration(Cu2+) 0.1 M, kcat 18.2 ± 0.2 s^-1
  - O2 + 2,2'-Azino-bis(3-ethylbenzthiazoline-6-sulfonic acid) => Oxidized 2,2'-azino-bis(3-ethylbenzthiazoline-6-sulfonic acid) + H2O; cofactor Cu2+
  - 2,2'-Azino-bis(3-ethylbenzthiazoline-6-sulfonic acid) + O2 => Oxidized 2,2'-azino-bis(3-ethylbenzthiazoline-6-sulfonic acid) + H2O; cofactor Cu2+
Sporothrix carnis: laccase (EC 1.10.3.2). Source: Biochemical characterization of an extremely stable pH-versatile laccase from Sporothrix carnis CPF-05 (PMID 27765568).
  - 2,2'-Azino-bis(3-ethylbenzthiazoline-6-sulfonic acid) + O2 => Oxidized 2,2'-azino-bis(3-ethylbenzthiazoline-6-sulfonic acid) + H2O; cofactor Cu2+; rate law Michaelis-Menten; pH 7, 30 °C; concentration(2,2'-Azino-bis(3-ethylbenzthiazoline-6-sulfonic acid)) 0.0001 to 0.0006 M, Km(2,2'-Azino-bis(3-ethylbenzthiazoline-6-sulfonic acid)) 3.16e-05 M, Vmax 0.0001323 M s^-1
Staphylococcus haemolyticus: laccase (EC 1.10.3.2), cueO (L7SV51). Source: Multiple Tolerance and Dye Decolorization Ability of a Novel Laccase Identified from Staphylococcus Haemolyticus (PMID 31986565).
  - O2 + 2,2'-Azino-bis(3-ethylbenzthiazoline-6-sulfonic acid) => Oxidized 2,2'-azino-bis(3-ethylbenzthiazoline-6-sulfonic acid) + H2O; rate law Michaelis-Menten; recombinant; pH 4.5, 30 °C; Km(2,2'-Azino-bis(3-ethylbenzthiazoline-6-sulfonic acid)) 0.0001398 M, concentration(2,2'-Azino-bis(3-ethylbenzthiazoline-6-sulfonic acid)) 5e-05 to 0.001 M, concentration(unknown compound) 0.00521 mg/ml, kcat 6.87 s^-1
Stenotrophomonas maltophilia: laccase (EC 1.10.3.2), G8XUN7.
  - 2,2'-Azino-bis(3-ethylbenzthiazoline-6-sulfonic acid) + O2 => H2O + Oxidized 2,2'-azino-bis(3-ethylbenzthiazoline-6-sulfonic acid); cofactor Cu2+; rate law Michaelis-Menten; pH 5, 40 °C; kcat/Km(2,2'-Azino-bis(3-ethylbenzthiazoline-6-sulfonic acid)) 7380 M^-1 s^-1, concentration(Cu2+) 0.0002 M, Vmax 3.983e-10 mol/s, Km(2,2'-Azino-bis(3-ethylbenzthiazoline-6-sulfonic acid)) 0.00016 M, kcat 1.18 s^-1, concentration(2,2'-Azino-bis(3-ethylbenzthiazoline-6-sulfonic acid)) 0 to 0.0005 M
Stenotrophomonas maltophilia: laccase (EC 1.10.3.2), G8XUN7. Source: A new Stenotrophomonas maltophilia strain producing laccase. Use in decolorization of synthetics dyes (PMID 18931956).
  - 2,2'-Azino-bis(3-ethylbenzthiazoline-6-sulfonic acid) + O2 => H2O + Oxidized 2,2'-azino-bis(3-ethylbenzthiazoline-6-sulfonic acid); rate law Michaelis-Menten; pH 4.5, 40 °C; Km(2,2'-Azino-bis(3-ethylbenzthiazoline-6-sulfonic acid)) 0.0007 M, concentration(2,2'-Azino-bis(3-ethylbenzthiazoline-6-sulfonic acid)) 5e-05 to 0.001 M, Vmax 5.583e-11 mol/s
Streptomyces anulatus: laccase (EC 1.10.3.2).
  - 2,2'-Azino-bis(3-ethylbenzthiazoline-6-sulfonic acid) + O2 => Oxidized 2,2'-azino-bis(3-ethylbenzthiazoline-6-sulfonic acid) + H2O; recombinant; pH 3.5, 30 °C; kcat/Km(2,2'-Azino-bis(3-ethylbenzthiazoline-6-sulfonic acid)) 3.7e+04 M^-1 s^-1, Km(2,2'-Azino-bis(3-ethylbenzthiazoline-6-sulfonic acid)) 0.00017 ± 1.1e-05 M, kcat 6.3 ± 0.17 s^-1
Streptomyces californicus: laccase (EC 1.10.3.2), A0A1G6NPX3, A0A6G2W9K1, A0A6G2W9K1, A0A1G6NPX3. Source: Transformation of low molecular compounds and soil humic acid by two domain laccase of Streptomyces puniceus in the presence of ferulic and caffeic acids (PMID 32946485).
  - O2 + 2,2'-Azino-bis(3-ethylbenzthiazoline-6-sulfonic acid) => H2O + Oxidized 2,2'-azino-bis(3-ethylbenzthiazoline-6-sulfonic acid); rate law Michaelis-Menten; recombinant; pH 4, 30 °C; Km(2,2'-Azino-bis(3-ethylbenzthiazoline-6-sulfonic acid)) 0.00037 ± 2.1e-05 M, kcat/Km(2,2'-Azino-bis(3-ethylbenzthiazoline-6-sulfonic acid)) 6.56e+04 M^-1 s^-1, kcat 24.3 ± 0.26 s^-1
Streptomyces coelicolor: laccase (EC 1.10.3.2), SCO6712 (Q9XAL8).
  - O2 + 2,2'-Azino-bis(3-ethylbenzthiazoline-6-sulfonic acid) => H2O + Oxidized 2,2'-azino-bis(3-ethylbenzthiazoline-6-sulfonic acid)
Streptomyces coelicolor: laccase (EC 1.10.3.2), SCO6712 (Q9XAL8).
  - 2,2'-Azino-bis(3-ethylbenzthiazoline-6-sulfonic acid) + O2 => H2O + Oxidized 2,2'-azino-bis(3-ethylbenzthiazoline-6-sulfonic acid)
Streptomyces coelicolor: laccase (EC 1.10.3.2), SCO6712 (Q9XAL8).
  - O2 + 2,2'-Azino-bis(3-ethylbenzthiazoline-6-sulfonic acid) => Oxidized 2,2'-azino-bis(3-ethylbenzthiazoline-6-sulfonic acid) + H2O
Streptomyces coelicolor: laccase (EC 1.10.3.2), SCO6712 (Q9XAL8).
  - 2,2'-Azino-bis(3-ethylbenzthiazoline-6-sulfonic acid) + O2 => Oxidized 2,2'-azino-bis(3-ethylbenzthiazoline-6-sulfonic acid) + H2O
Streptomyces coelicolor: laccase (EC 1.10.3.2), SCO6712 (Q9XAL8).
  - 2,2'-Azino-bis(3-ethylbenzthiazoline-6-sulfonic acid) + O2 => Oxidized 2,2'-azino-bis(3-ethylbenzthiazoline-6-sulfonic acid) + H2O
Streptomyces coelicolor: laccase (EC 1.10.3.2), SCO6712 (Q9XAL8). Source: Biochemical studies of the multicopper oxidase (small laccase) from Streptomyces coelicolor using bioactive phytochemicals and site- directed mutagenesis (PMID 23815400).
  - 2,2'-Azino-bis(3-ethylbenzthiazoline-6-sulfonic acid) + O2 => H2O + Oxidized 2,2'-azino-bis(3-ethylbenzthiazoline-6-sulfonic acid); cofactor Cu2+; rate law Michaelis-Menten; recombinant; pH 4, 60 °C; kcat/Km(2,2'-Azino-bis(3-ethylbenzthiazoline-6-sulfonic acid)) 1e+04 ± 1000 M^-1 s^-1, kcat 7.7 ± 0.3 s^-1, Km(2,2'-Azino-bis(3-ethylbenzthiazoline-6-sulfonic acid)) 0.0008 ± 0.0001 M, concentration(unknown compound) 0.006 mg/ml, concentration(2,2'-Azino-bis(3-ethylbenzthiazoline-6-sulfonic acid)) 0.0001 to 0.01 M
  - O2 + 2,2'-Azino-bis(3-ethylbenzthiazoline-6-sulfonic acid) => H2O + Oxidized 2,2'-azino-bis(3-ethylbenzthiazoline-6-sulfonic acid); cofactor Cu2+